IFT57: pathway-derived functional interactions
Reactome functional interaction network. Organism: Homo sapiens.

- IFT57 acts on [activation] GLI1, GLI2, GLI3, SUFU.
- IFT57 acts on [catalysis] CASP8.
- IFT57 is functionally linked, without direction, to [same complex, shared input] CLUAP1, DYNC2H1, DYNC2I1, DYNC2I2, DYNC2LI1, DYNLL1, DYNLL2, DYNLRB1, DYNLRB2, HIP1, IFT122, IFT140, IFT172, IFT20, IFT22, IFT25, IFT27, IFT43, IFT46, IFT52, IFT56, IFT70B, IFT74, IFT80, IFT81, IFT88, KIF3A, KIF3B, KIF3C, KIFAP3, TRAF3IP1, TTC21B, WDR19, WDR35.
- IFT57 is functionally linked, without direction, to [same reaction] FUZ, INTU, KIF7, MKS1, OFD1, RPGRIP1L.